Functions of circRNAs in colorectal cancer (CRC)
Circular RNAs: A New Piece in the Colorectal Cancer Puzzle. Pinelopi I. Artemaki, et al. Cancers (Basel). 2020 Sep;12(9):2464. PMC7564116, F3

Functions of circRNAs in colorectal cancer (CRC). (A) Function as miRNA sponges. circ_000984 bears miRNA binding sites for miR-106b-5p. When circRNA is absent, the miRNA binds to the miRNA-response elements (MREs) of CDK6 mRNA, leading to decreased levels of CDK6 protein and, hence, decreased proliferation, migration, and invasion. The presence of circ_000984 impedes this regulation of CDK6 expression by sequestering miR-106b-5p. (B) Interaction with RBPs. circACC1 interacts with β and γ subunits of PRKAA1 (AMPK), leading to its stabilization and activation. PRKAA1 phosphorylates ACC and PFKFB3, leading to increased β-oxidation and glycolysis, respectively. This mechanism promotes CRC progression. (C) circRNAs can encode for peptides. circ-LGR4 encodes for a peptide, which interacts with LGR4 receptor and activates Wnt/β-catenin signaling pathway, resulting in CRC cell proliferation and invasion.

Automatic matches of the figure's words to Homo sapiens gene names (unchecked): CDK6, PFKFB3, LGR4
